Drug: Hydrocortisone acetate, hinokitiol and ethyl aminobenzoate
KEGG drug D04879
Also called: Hinoporon (TN)

Properties:
Component: Hydrocortisone acetate, Hinokitiol, Ethyl aminobenzoate

Efficacy:
Anti-inflammatory

Classification:
Therapeutic category of drugs in Japan > 2  Agents affecting individual organs > 27  Dental preparations > 279  Miscellaneous > 2790  Miscellaneous

Comment:
Therapeutic category: 2790
Product: D04879<JP>

Cross-references:
PubChem: 17398207
